Organism: Homo sapiens
Type: enzyme
EC: 2.7.4.21
General function: Involved in inositol trisphosphate 3-kinase activity
Domains: IPK (PF03770)

## Associated metabolites
Adenosine triphosphate; ADP; myo-Inositol hexakisphosphate

## Pathways
Inositol Phosphate Metabolism (SMP00462)

## Gene Ontology
Function: inositol trisphosphate 3-kinase activity; inositol trisphosphate kinase activity; inositol or phosphatidylinositol kinase activity; catalytic activity; transferase activity; transferase activity, transferring phosphorus-containing groups; kinase activity

## References
PMID 16641997

Protein: Putative uncharacterized protein IP6K1 (gene IP6K1, UniProt Q92551, HMDBP09443, locus 3p21.31); also called SubName: cDNA FLJ57373, highly similar to Inositol hexaphosphate kinase 1 (EC 2.7.4.21)